MNXR167404: reaction in the MetaNetX namespace

Reaction: 1-dodecanoyl-2-(9Z)-octadecenoyl-sn-glycerol (MNXM104344) + CoA (MNXM727276) = dodecanoyl-CoA (MNXM1092909) + 2-(9Z-octadecenoyl)-glycerol (MNXM12267)
Mass and charge balanced.
Compounds:
- 1-dodecanoyl-2-(9Z)-octadecenoyl-sn-glycerol (MNXM104344; chebi:75463), C33H62O5, charge 0, SMILES CCCCCCCC/C=C\CCCCCCCC(=O)O[C@@H](CO)COC(=O)CCCCCCCCCCC
- CoA (MNXM727276; chebi:57287), C21H32N7O16P3S, charge -4, SMILES CC(C)(COP(=O)([O-])OP(=O)([O-])OC[C@H]1O[C@@H](N2C=NC3=C2N=CN=C3N)[C@H](O)[C@@H]1OP(=O)([O-])[O-])[C@@H](O)C(=O)NCCC(=O)NCCS
- dodecanoyl-CoA (MNXM1092909; chebi:57375), C33H54N7O17P3S, charge -4, SMILES CCCCCCCCCCCC(=O)SCCNC(=O)CCNC(=O)[C@H](O)C(C)(C)COP(=O)([O-])OP(=O)([O-])OC[C@H]1O[C@@H](N2C=NC3=C2N=CN=C3N)[C@H](O)[C@@H]1OP(=O)([O-])[O-]
- 2-(9Z-octadecenoyl)-glycerol (MNXM12267; chebi:73990), C21H40O4, charge 0, SMILES CCCCCCCC/C=C\CCCCCCCC(=O)OC(CO)CO

The same reaction in each source database:
- Rhea 38063: 2-(9Z-octadecenoyl)-glycerol + dodecanoyl-CoA = 1-dodecanoyl-2-(9Z)-octadecenoyl-sn-glycerol + CoA
- Rhea 77275: 2-(9Z-octadecenoyl)-glycerol + dodecanoyl-CoA = 1-dodecanoyl-2-(9Z-octadecenoyl)-glycerol + CoA
